PDR12 (SGD:S000005979)
GO-CAM causal activity model. Organism: Saccharomyces cerevisiae S288C.

Annotated activities:
- PDR12 acts in organic acid transport [direct assay: PMID 10419965]
- PDR12 has transmembrane transporter activity [direct assay: PMID 10419965]
Other statements:
- PDR12 (located in cell periphery) [high throughput direct assay: PMID 26928762]
- PDR12 (located in plasma membrane) [direct assay: PMID 9687494]